Investigating the Pharmacological Mechanisms of SheXiang XinTongNing Against Coronary Heart Disease Based on Network Pharmacology and Experimental Evaluation
Investigating the Pharmacological Mechanisms of SheXiang XinTongNing Against Coronary Heart Disease Based on Network Pharmacology and Experimental Evaluation. Li-ying Jia, et al. Front Pharmacol. 2021;12:698981. PMC8316858, F8

Illustration of the biological process PI3K-Akt pathway caused by candidate targets.

Possible Homo sapiens genes, matched automatically to the figure's text: PDK1, BAD, CASP9, CASP3, BAX
